Organism: Escherichia coli K-12 MG1655
Location: Cell inner membrane; Multi-pass membrane protein
General function: Involved in transporter activity
Specific function: Part of the binding-protein-dependent transport system for L-arabinose. Probably responsible for the translocation of the substrate across the membrane

## Metabolites
Adenosine triphosphate; ADP; Hydrogen ion; L-Arabinose; Phosphate; Water

## Gene Ontology
Component: cell part; membrane
Function: transporter activity
Process: establishment of localization; transport

## References
PMID 9278503, PMID 15919996, PMID 16738553, PMID 9097040, PMID 8045430, PMID 16397293, PMID 2445996

Protein: L-arabinose transport system permease protein AraH (araH, b4460, UniProt P0AE26)